Pentose Phosphate Pathway in Escherichia coli B str. REL606
Subsystem of iECB_1328, a genome-scale metabolic model of Escherichia coli B str. REL606. It holds 12 reactions and 14 genes.

1. Glucose 6-phosphate dehydrogenase, EC 1.1.1.363, 1.1.1.49
   D-Glucose 6-phosphate + Nicotinamide adenine dinucleotide phosphate ⇌ 6-phospho-D-glucono-1,5-lactone + H+ + Nicotinamide adenine dinucleotide phosphate - reduced  (cytosol)
   Genes: zwf

2. 6-phosphogluconolactonase, EC 3.1.1.31
   6-phospho-D-glucono-1,5-lactone + H2O → 6-Phospho-D-gluconate + H+  (cytosol)
   Genes: ybhE

3. 6-phosphogluconate dehydratase, EC 4.2.1.12
   6-Phospho-D-gluconate → 2-Dehydro-3-deoxy-D-gluconate 6-phosphate + H2O  (cytosol)
   Genes: edd

4. 2-dehydro-3-deoxy-phosphogluconate aldolase, EC 4.1.2.14, 4.1.2.55
   2-Dehydro-3-deoxy-D-gluconate 6-phosphate → Glyceraldehyde 3-phosphate + Pyruvate  (cytosol)
   Genes: eda

5. Transaldolase, EC 2.2.1.2
   Glyceraldehyde 3-phosphate + Sedoheptulose 7-phosphate ⇌ D-Erythrose 4-phosphate + D-Fructose 6-phosphate  (cytosol)
   Genes: talA or talB

6. Sedoheptulose 1,7-bisphosphate D-glyceraldehyde-3-phosphate-lyase, EC 4.1.2.13
   Sedoheptulose 1,7-bisphosphate ⇌ Dihydroxyacetone phosphate + D-Erythrose 4-phosphate  (cytosol)
   Genes: fbaA

7. Transketolase, EC 2.2.1.1
   D-Erythrose 4-phosphate + D-Xylulose 5-phosphate ⇌ D-Fructose 6-phosphate + Glyceraldehyde 3-phosphate  (cytosol)
   Genes: tktB

8. Transketolase, EC 2.2.1.1
   Alpha-D-Ribose 5-phosphate + D-Xylulose 5-phosphate ⇌ Glyceraldehyde 3-phosphate + Sedoheptulose 7-phosphate  (cytosol)
   Genes: tktB

9. Phosphofructokinase (s7p), EC 2.7.1.11
   ATP + Sedoheptulose 7-phosphate → ADP + H+ + Sedoheptulose 1,7-bisphosphate  (cytosol)
   Genes: pfkA

10. Phosphogluconate dehydrogenase, EC 1.1.1.44, 1.1.1.351
   6-Phospho-D-gluconate + Nicotinamide adenine dinucleotide phosphate → CO2 + Nicotinamide adenine dinucleotide phosphate - reduced + D-Ribulose 5-phosphate  (cytosol)
   Genes: gnd

11. Ribulose 5-phosphate 3-epimerase, EC 5.1.3.1
   D-Ribulose 5-phosphate ⇌ D-Xylulose 5-phosphate  (cytosol)
   Genes: sgcE or rpe

12. Ribose-5-phosphate isomerase, EC 5.3.1.6
   Alpha-D-Ribose 5-phosphate ⇌ D-Ribulose 5-phosphate  (cytosol)
   Genes: rpiA or rpiB